Pathway figure: Regulatory host factors and interacting viral proteins of the cGAS-mediated antiviral signaling pathway
Paper: Regulation of antiviral innate immune signaling and viral evasion following viral genome sensing. Kiramage Chathuranga, et al. Exp Mol Med. 2021 Nov;53(11):1647-1668. PMC8592830, F2
Text mining of the figure suggests these Homo sapiens genes: CYLD, OTUD5, TRAF6, USP44, RNF115, AMFR, USP20, USP18, SNX8, ZDHHC1, NSD3, USP22, CSK, TBK1, IRF1, HSPD1, CGAS, IRF3, IRF7, USP13, TRIM29, RNF5, RBCK1, TRIM26, PIN1, OTUD1, NMI, ENPP1, USP49, USP21, DDX5, HDAC4, IFITM3, TRIM28, PTPN1, PTPN2, PPM1A, ATG9A, NLRX1, SENP2, AGO2, DDX56, MST1, ATF4
Text mining of the figure suggests these Mus musculus genes: Cyld, Otud5, Traf6, Usp44, Rnf115, Amfr, Usp20, Usp18, Snx8, Zdhhc1, Nsd3, Usp22, Csk, Tbk1, Irf1, Hspd1, Cgas, Irf3, Irf7, Usp13, Trim30a, Trim29, Rnf5, Rbck1, Trim26, Pin1, Otud1, Nmi, Enpp1, Usp49, Usp21, Ddx5, Hdac4, Ifitm3, Trim28, Ptpn1, Ptpn2, Ppm1a, Atg9a, Nlrx1, Senp2, Ago2, Ddx56, Mst1, Atf4

Caption: Schematic representation of positive and negative regulatory host factors of 2’,3’-cyclic GMP-AMP (2’,3’-cGAMP), stimulator of interferon gene (STING), Interferon regulatory factor 3 (IRF3), and IRF7 through posttranslational modifications (PTMs) or other modifications and viral proteins interacting with cGAMP or STING for viral evasion of the host immune response. The STING-mediated signaling pathway includes cGAS as the key sensor molecule that is mainly involved in the recognition of viral DNA. This recognition triggers cGAMP production and binding of cGAMP with STING, which leads to activation of IRF3/IRF7 and induction of type 1 IFNs. TBK1, IRF3, and IRF7 are involved in the IFN signaling cascade initiated upon sensing of RNA and DNA viruses. (Note: Host factors and viral proteins involved in IRF3/IRF7 regulation upon infection with both RNA and DNA viruses are indicated as being common regulators in the figure.).
